XRS2 (SGD:S000002777)
Organism: Saccharomyces cerevisiae S288C
Type: Gene Ontology causal activity model

Annotated activities:
- XRS2 has DNA binding [direct assay: PMID 14522986]
- XRS2 has G-quadruplex DNA binding [direct assay: PMID 17698079]
- XRS2 has double-stranded telomeric DNA binding [direct assay: PMID 17698079]
- XRS2 acts in meiotic DNA double-strand break formation [mutant phenotype: PMID 15548595]
- XRS2 acts in base-excision repair [genetic interaction: PMID 20040573]
- XRS2 acts in telomere maintenance [mutant phenotype: PMID 9501103]
- XRS2 acts in double-strand break repair via nonhomologous end joining [mutant phenotype: PMID 12399380]
- XRS2 acts in maintenance of DNA trinucleotide repeats [mutant phenotype: PMID 27173583]
- XRS2 acts in sporulation resulting in formation of a cellular spore [mutant phenotype: PMID 15548595]
- XRS2 acts in mitochondrial double-strand break repair via homologous recombination [mutant phenotype: PMID 22214610]
- XRS2 has protein-macromolecule adaptor activity [direct assay: PMID 14522986]
- XRS2 has single-stranded telomeric DNA binding [direct assay: PMID 17698079]
- XRS2 has telomeric repeat DNA binding [direct assay: PMID 15721260]
Other statements:
- XRS2 (located in nucleus) [direct assay: PMID 9845372]
- XRS2 (part of Mre11 complex) [physical interaction: PMID 9845372]